CH3-R
KEGG compound C05694
Also called: Methyl-acceptor

Reactions:
  R + Se-Adenosylselenomethionine <=> CH3-R + Se-Adenosyl-L-selenohomocysteine (R04939, EC 2.1.1.-)
  1-Phenanthrol + CH3-R <=> 1-Methoxyphenanthrene + R (R05657, EC 2.1.1.-)
  1-Hydroxy-6-methoxypyrene + CH3-R <=> 1,6-Dimethoxypyrene + R (R09180, EC 2.1.1.-)

Comment:
  Generic compound in reaction hierarchy

Cross-references:
  PubChem: 8001
  ChEBI: 3274
